FGF2: pathway-derived functional interactions
Reactome functional interaction network. Organism: Homo sapiens.

FGF2 acts on [activation, catalysis] HRAS, KRAS, NRAS.
FGF2 acts on [activation, same reaction] F11R, ITGAV, ITGB3.
FGF2 acts on [catalysis, same complex, shared input] RPS27A, UBA52, UBB, UBC.
FGF2 acts on and is acted on by [activation, catalysis, same complex, shared input] FGF6, FGFR2.
FGF2 acts on and is acted on by [activation, catalysis, same reaction, shared input] FGF10, FGF22, FGF4.
FGF2 acts on and is acted on by [activation, catalysis, shared input] FGF1, FGF17, FGF20, FGF23, FGF3, FGF5, FGF8, FGF9.
FGF2 acts on and is acted on by [activation, catalysis] MAPK1, MAPK3.
FGF2 acts on and is acted on by [catalysis, same complex, shared input] FGFR3, FGFR4, FRS2.
FGF2 acts on and is acted on by [catalysis, same reaction, shared input] FGF7.
FGF2 acts on and is acted on by [catalysis, shared input] FGF16, FGF18, FGF19, KLB.
FGF2 acts on and is inhibited (-) by [activation, inhibition, same complex, shared input] FGFR1.
FGF2 acts on and is inhibited (-) by [activation, inhibition] ANGPT1, ANGPT4, F2, FOXC1, FOXC2.
FGF2 is acted on by [activation] IL1RAP, IL1RL1, IL33, IRAK1, IRAK4, MYD88, TRAF6.
FGF2 is acted on by [expression control] AR, EGR1, HOXB7.
FGF2 is functionally linked, without direction, to [same complex, same reaction, shared input] GIPC1, TGFBR3.
FGF2 is functionally linked, without direction, to [same complex, shared input] CBL, FGFBP1, FLRT1, FLRT2, FLRT3, FRS3, GAB1, GPC1, GRB2, HSPG2, PIK3CA, PIK3R1, PLCG1, PTPN11, SDC1, SDC2, SDC4, SHC1, SOS1.
FGF2 is functionally linked, without direction, to [same complex] PIK3CB, PIK3R2.
FGF2 is functionally linked, without direction, to [same reaction] AGTR1, BMP4, ETS1, FOXO1, LHX1, OSR1, PAX2.
FGF2 is inhibited by (-) [inhibition] ANOS1.